Equation: GDP-6-deoxy-alpha-D-talose + NADP(+) = GDP-4-dehydro-alpha-D-rhamnose + NADPH + H(+)
Left side:
- GDP-6-deoxy-alpha-D-talose [GDP-6-deoxy-α-D-talose(2−)]: CHEBI:57638; formula C16H23N5O15P2, charge -2; SMILES C[C@H]1O[C@H](OP(=O)([O-])OP(=O)([O-])OC[C@H]2O[C@@H](n3cnc4c(=O)[nH]c(N)nc43)[C@H](O)[C@@H]2O)[C@@H](O)[C@@H](O)[C@H]1O
- NADP(+) [NADP(3−)]: CHEBI:58349; formula C21H25N7O17P3, charge -3; SMILES NC(=O)c1ccc[n+]([C@@H]2O[C@H](COP(=O)([O-])OP(=O)([O-])OC[C@H]3O[C@@H](n4cnc5c(N)ncnc54)[C@H](OP(=O)([O-])[O-])[C@@H]3O)[C@@H](O)[C@H]2O)c1
Right side:
- GDP-4-dehydro-alpha-D-rhamnose [GDP-4-dehydro-6-deoxy-α-D-mannose(2−)]: CHEBI:57964; formula C16H21N5O15P2, charge -2; SMILES C[C@H]1O[C@H](OP(=O)([O-])OP(=O)([O-])OC[C@H]2O[C@@H](n3cnc4c(=O)[nH]c(N)nc43)[C@H](O)[C@@H]2O)[C@@H](O)[C@@H](O)C1=O
- NADPH [NADPH(4−)]: CHEBI:57783; formula C21H26N7O17P3, charge -4; SMILES NC(=O)C1=CN([C@@H]2O[C@H](COP(=O)([O-])OP(=O)([O-])OC[C@H]3O[C@@H](n4cnc5c(N)ncnc54)[C@H](OP(=O)([O-])[O-])[C@@H]3O)[C@@H](O)[C@H]2O)C=CC1
- H(+) [hydron]: CHEBI:15378; formula H, charge 1; SMILES [H+]
Reaction SMILES (left to right): C[C@H]1O[C@H](OP(=O)([O-])OP(=O)([O-])OC[C@H]2O[C@@H](N3C=NC4=C3N=C(N)NC4=O)[C@H](O)[C@@H]2O)[C@@H](O)[C@@H](O)[C@H]1O.NC(=O)C1=CC=C[N+]([C@@H]2O[C@H](COP(=O)([O-])OP(=O)([O-])OC[C@H]3O[C@@H](N4C=NC5=C4N=CN=C5N)[C@H](OP(=O)([O-])[O-])[C@@H]3O)[C@@H](O)[C@H]2O)=C1>>C[C@H]1O[C@H](OP(=O)([O-])OP(=O)([O-])OC[C@H]2O[C@@H](N3C=NC4=C3N=C(N)NC4=O)[C@H](O)[C@@H]2O)[C@@H](O)[C@@H](O)C1=O.NC(=O)C1=CN([C@@H]2O[C@H](COP(=O)([O-])OP(=O)([O-])OC[C@H]3O[C@@H](N4C=NC5=C4N=CN=C5N)[C@H](OP(=O)([O-])[O-])[C@@H]3O)[C@@H](O)[C@H]2O)C=CC1.[H+]
Status: approved, chemically balanced.
Specific form of: a secondary alcohol + NADP(+) = a ketone + NADPH + H(+) (RHEA:19257)

Enzymes curated in Swiss-Prot (1 proteins, 1 organisms):
- Aggregatibacter actinomycetemcomitans (Actinobacillus actinomycetemcomitans) (Haemophilus actinomycetemcomitans): tld (Q9JRN7; experimental; PMID:12444986)

Literature: PMID:14209931, PMID:4386238, PMID:4398966

Enzyme classification: EC 1.1.1.135, GDP-6-deoxy-D-talose 4-dehydrogenase; EC 1.1.1.187, GDP-4-dehydro-D-rhamnose reductase
Gene Ontology function: GO:0004090 carbonyl reductase (NADPH) activity
Cross-references: MetaCyc GDP-6-DEOXY-D-TALOSE-4-DEHYDROGENASE-RXN; KEGG R03398
Rhea entry RHEA:10724.
